L-proline biosynthesis in Oceanobacillus iheyensis (strain DSM 14371 / CIP 107618 / JCM 11309 / KCTC 3954 / HTE831)

Class: Amino-acid biosynthesis

Sub-pathway: L-glutamate 5-semialdehyde from L-glutamate
Step 1 of 2: Glutamate 5-kinase, gene proB (OB1052), UniProt Q8CUQ5, EC 2.7.2.11
  L-glutamate + ATP = L-glutamyl 5-phosphate + ADP [RHEA:14877]
  Location: Cytoplasm
  Evidence for the pathway: by sequence model
Step 2 of 2: Gamma-glutamyl phosphate reductase, gene proA (OB1053), UniProt Q8CUQ4, EC 1.2.1.41
  L-glutamate 5-semialdehyde + phosphate + NADP(+) = L-glutamyl 5-phosphate + NADPH + H(+) [RHEA:19541]
  Location: Cytoplasm
  Function: Catalyzes the NADPH-dependent reduction of L-glutamate 5-phosphate into L-glutamate 5-semialdehyde and phosphate. The product spontaneously undergoes cyclization to form 1-pyrroline-5-carboxylate.
  Evidence for the pathway: by sequence model

Sub-pathway: L-glutamate 5-semialdehyde from L-ornithine
Step 1 of 1: Ornithine aminotransferase, gene rocD (OB2287), UniProt Q8EP32, EC 2.6.1.13
  a 2-oxocarboxylate + L-ornithine = L-glutamate 5-semialdehyde + an L-alpha-amino acid [RHEA:13877]
  Cofactors: pyridoxal 5'-phosphate
  Location: Cytoplasm
  Function: Catalyzes the interconversion of ornithine to glutamate semialdehyde.
  Evidence for the pathway: by sequence model
